TsrR regulon
Shewanella sp MR-4, RegPrecise 3

Biological process: Thiosulfate reduction
Effector: Thiosulfate
Regulator family: [Other]
Regulator locus tag: Shewmr4_0498
Regulog: TsrR - Shewanellaceae
Regulator type: Transcription factor
Size: 14 genes in 2 operons
Method: comparative genomics reconstruction; positions are relative to the first gene's start codon

Regulated operons:
- ccmF-2-ccmL-ccmH. Site: GTTTTTTGAGATATAAAAAGAC at -315 (score 6.4). Genes: ccmF-2 (Shewmr4_0487): Cytochrome c heme lyase subunit CcmF; ccmL (Shewmr4_0486): Cytochrome c heme lyase subunit CcmL; ccmH (Shewmr4_0485): Thioredoxin.
- tsrA-tsrB-tsrC-tsrD-tsrE-tsrF-tsrG-tsrH-tsrI-tsrY-tsrR. Site: GTCTTTTTATATCTCAAAAAAC at -253 (score 6.4). Genes: tsrA (Shewmr4_0488): Predicted thiosulfate respiratory reductase, cytochrome c-552/4 subunit TsrA; tsrB (Shewmr4_0489): Predicted thiosulfate respiratory reductase, rhodanese domain protein TsrB; tsrC (Shewmr4_0490): Predicted thiosulfate respiratory reductase maturation protein TsrC, peptidyl-prolyl cis-trans isomerase; tsrD (Shewmr4_0491): Predicted thiosulfate respiratory reductase maturation protein TsrD, cytochrome c-type heme lyase; tsrE (Shewmr4_0492): Predicted thiosulfate respiratory reductase, 4Fe-4S protein TsrE; tsrF (Shewmr4_0493): Predicted thiosulfate respiratory reductase, integral transmembrane protein TsrF; tsrG (Shewmr4_0494): Predicted thiosulfate respiratory reductase maturation protein, outer-membrane lipoprotein TsrG; tsrH (Shewmr4_0495): Predicted thiosulfate respiratory reductase maturation protein TsrH; tsrI (Shewmr4_0496): Predicted thiosulfate respiratory reductasematuration protein TsrI (ATPase); tsrY (Shewmr4_0497): Predicted thiosulfate respiratory reductase maturation transmembrane protein TsrJ; tsrR (Shewmr4_0498): Predicted transcriptional regulator, winged HTH domain.
